Rg3 inhibits cell proliferation and induces apoptosis via different effector molecules and pathways, in MDA-MB-231 cell line [,]
Ginsenoside Rg3: Potential Molecular Targets and Therapeutic Indication in Metastatic Breast Cancer. Maryam Nakhjavani, et al. Medicines (Basel). 2019 Mar;6(1):17. PMC6473622, Figure 3

Rg3 inhibits cell proliferation and induces apoptosis via different effector molecules and pathways, in MDA-MB-231 cell line [,]. Changes in specific molecules involved in signalling pathways upon exposure of the cells to Rg3 is shown in this figure. The ↑ and ↓ arrows are indicating increased and decreased levels of certain molecules, respectively, and the × signs show the inhibition of a signalling pathway or function of a certain protein in the MDA-MB-231 cell line.
